Organism: Bacillus subtilis (strain 168)

Member: Biotin carboxyl carrier protein of acetyl-CoA carboxylase, gene accB (BSU24350), UniProt P49786
  Function: This protein is a component of the acetyl coenzyme A carboxylase complex; first, biotin carboxylase catalyzes the carboxylation of the carrier protein and then the transcarboxylase transfers the carboxyl group to form malonyl-CoA (By similarity). Binds biotin (PubMed:7592499).
  Evidence for the pathway: curator inference (PMID:7592499)
Member: Acyl carrier protein, gene acpA (BSU15920), UniProt P80643
  Location: Cytoplasm
  Function: Carrier of the growing fatty acid chain in fatty acid biosynthesis.
  Evidence for the pathway: by sequence model
Member: Malonyl CoA-acyl carrier protein transacylase, gene fabD (BSU15900), UniProt P71019, EC 2.3.1.39
  holo-[ACP] + malonyl-CoA = malonyl-[ACP] + CoA [RHEA:41792]
Member: 3-oxoacyl-[acyl-carrier-protein] synthase 2, gene fabF (BSU11340), UniProt O34340, EC 2.3.1.179
  a fatty acyl-[ACP] + malonyl-[ACP] + H(+) = a 3-oxoacyl-[ACP] + holo-[ACP] + CO2 [RHEA:22836]
  (9Z)-hexadecenoyl-[ACP] + malonyl-[ACP] + H(+) = 3-oxo-(11Z)-octadecenoyl-[ACP] + holo-[ACP] + CO2 [RHEA:55040]
  Regulation: Inhibited by cerulenin.
  Function: Involved in the type II fatty acid elongation cycle (PubMed:11325930). Catalyzes the elongation of a wide range of acyl-ACP by the addition of two carbons from malonyl-ACP to an acyl acceptor (PubMed:11325930). Can efficiently catalyze the conversion of palmitoleoyl-ACP (cis-hexadec-9-enoyl-ACP) to cis-vaccenoyl-ACP (cis-octadec-11-enoyl-ACP), an essential step in the thermal regulation of fatty acid composition (By similarity).
  Evidence for the pathway: by similarity
Member: 3-oxoacyl-[acyl-carrier-protein] reductase FabG, gene fabG (BSU15910), UniProt P51831, EC 1.1.1.100
  a (3R)-hydroxyacyl-[ACP] + NADP(+) = a 3-oxoacyl-[ACP] + NADPH + H(+) [RHEA:17397]
Member: Beta-ketoacyl-[acyl-carrier-protein] synthase III 1, gene fabHA (BSU11330), UniProt O34746, EC 2.3.1.180, 2.3.1.300
  (2S)-2-methylbutanoyl-CoA + malonyl-[ACP] + H(+) => (4S)-4-methyl-3-oxohexanoyl-[ACP] + CO2 + CoA [RHEA:42276] PMID:10629181
  2-methylpropanoyl-CoA + malonyl-[ACP] + H(+) => 4-methyl-3-oxopentanoyl-[ACP] + CO2 + CoA [RHEA:42268] PMID:10629181
  3-methylbutanoyl-CoA + malonyl-[ACP] + H(+) => 5-methyl-3-oxohexanoyl-[ACP] + CO2 + CoA [RHEA:42272] PMID:10629181
  malonyl-[ACP] + acetyl-CoA + H(+) => 3-oxobutanoyl-[ACP] + CO2 + CoA [RHEA:12080] PMID:10629181
  propanoyl-CoA + malonyl-[ACP] + H(+) => 3-oxopentanoyl-[ACP] + CO2 + CoA [RHEA:42244] PMID:10629181
  butanoyl-CoA + malonyl-[ACP] + H(+) => 3-oxohexanoyl-[ACP] + CO2 + CoA [RHEA:42248] PMID:10629181
  pentanoyl-CoA + malonyl-[ACP] + H(+) => 3-oxoheptanoyl-[ACP] + CO2 + CoA [RHEA:42252] PMID:10629181
  hexanoyl-CoA + malonyl-[ACP] + H(+) => 3-oxooctanoyl-[ACP] + CO2 + CoA [RHEA:42256] PMID:10629181
  heptanoyl-CoA + malonyl-[ACP] + H(+) => 3-oxononanoyl-[ACP] + CO2 + CoA [RHEA:42260] PMID:10629181
  octanoyl-CoA + malonyl-[ACP] + H(+) => 3-oxodecanoyl-[ACP] + CO2 + CoA [RHEA:42264] PMID:10629181
  Location: Cytoplasm
  Evidence for the pathway: by sequence model
Member: Beta-ketoacyl-[acyl-carrier-protein] synthase III 2, gene fabHB (BSU10170), UniProt O07600, EC 2.3.1.180, 2.3.1.300
  3-methylbutanoyl-CoA + malonyl-[ACP] + H(+) => 5-methyl-3-oxohexanoyl-[ACP] + CO2 + CoA [RHEA:42272] PMID:10629181
  2-methylpropanoyl-CoA + malonyl-[ACP] + H(+) => 4-methyl-3-oxopentanoyl-[ACP] + CO2 + CoA [RHEA:42268] PMID:10629181
  (2S)-2-methylbutanoyl-CoA + malonyl-[ACP] + H(+) => (4S)-4-methyl-3-oxohexanoyl-[ACP] + CO2 + CoA [RHEA:42276] PMID:10629181
  malonyl-[ACP] + acetyl-CoA + H(+) => 3-oxobutanoyl-[ACP] + CO2 + CoA [RHEA:12080] PMID:10629181
  propanoyl-CoA + malonyl-[ACP] + H(+) => 3-oxopentanoyl-[ACP] + CO2 + CoA [RHEA:42244] PMID:10629181
  butanoyl-CoA + malonyl-[ACP] + H(+) => 3-oxohexanoyl-[ACP] + CO2 + CoA [RHEA:42248] PMID:10629181
  pentanoyl-CoA + malonyl-[ACP] + H(+) => 3-oxoheptanoyl-[ACP] + CO2 + CoA [RHEA:42252] PMID:10629181
  hexanoyl-CoA + malonyl-[ACP] + H(+) => 3-oxooctanoyl-[ACP] + CO2 + CoA [RHEA:42256] PMID:10629181
  heptanoyl-CoA + malonyl-[ACP] + H(+) => 3-oxononanoyl-[ACP] + CO2 + CoA [RHEA:42260] PMID:10629181
  Location: Cytoplasm
  Function: Catalyzes the condensation reaction of fatty acid synthesis by the addition to an acyl acceptor of two carbons from malonyl-ACP. Catalyzes the first condensation reaction which initiates fatty acid synthesis and may therefore play a role in governing the total rate of fatty acid production. Possesses both acetoacetyl-ACP synthase and acetyl transacylase activities. Has some substrate specificity for branched chain acyl-CoA, determining the biosynthesis of branched-chain of fatty acids instead of straight-chain.
  Evidence for the pathway: by sequence model
Member: Enoyl-[acyl-carrier-protein] reductase [NADH] FabI, gene fabI (BSU11720), UniProt P54616, EC 1.3.1.9
  a (2E)-enoyl-[ACP] + NADH + H(+) => a 2,3-saturated acyl-[ACP] + NAD(+) [RHEA:10240] PMID:11007778
  (2E)-butenoyl-[ACP] + NADH + H(+) => butanoyl-[ACP] + NAD(+) [RHEA:54868] PMID:11007778
  Regulation: Inhibited by triclosan and acrylamide.
Member: Enoyl-[acyl-carrier-protein] reductase [NADPH] FabL, gene fabL (BSU08650), UniProt P71079, EC 1.3.1.104
  a (2E)-enoyl-[ACP] + NADPH + H(+) => a 2,3-saturated acyl-[ACP] + NADP(+) [RHEA:22564] PMID:11007778
  (2E)-butenoyl-[ACP] + NADPH + H(+) => butanoyl-[ACP] + NADP(+) [RHEA:41812] PMID:11007778
  Regulation: Inhibited by triclosan.

Pathway: fatty acid biosynthesis (lipid metabolism) in Bacillus subtilis (strain 168).
